PMID:25970626LN
Organism: Homo sapiens
Type: Gene Ontology causal activity model
Gene products: CUL1, CUL4B, DDB1, FBXO44, RGS2, SKP1

Activities:
1. protein binding, enabled by FBXO44 [PMID 25970626]
   input: RGS2 [PMID 25970626]; CUL1 [PMID 25970626]; SKP1 [PMID 25970626]; DDB1 [PMID 25970626]

2. protein binding, enabled by CUL4B [PMID 25970626]
   input: FBXO44 [PMID 25970626]

3. protein binding, enabled by RGS2 [PMID 25970626]
   input: DDB1 [PMID 25970626]